DYNC1LI2
Organism: Homo sapiens
Identifier: O43237
Protein name: Cytoplasmic dynein 1 light intermediate chain 2

Regulation collected from pathway and interaction resources:
1. AR (Androgen receptor) regulates transcription of DYNC1LI2 [HTRIdb; PMID 20610535]
2. Binding partners, no direction known: DMTN [HPRD, SPIKE; PMID 16169070]

Intercellular roles and location: intracellular